Pathway figure: Regulation of MUC4 expression
Paper: Structure, evolution, and biology of the MUC4 mucin. Pallavi Chaturvedi, et al. FASEB J. ;22(4):966-981. PMC2835492, Figure 4
Text mining of the figure suggests these Homo sapiens genes: IFNG, SKI, MUC4

Caption: Regulation of MUC4 expression. A) Schematic of MUC4 promoter depicting the presence of various transcription factor binding sites AP-1, growth response element (GRE), hepatocyte nuclear factor 1α (HNF1α), STAT, retinoic acid receptor (RAR), SMAD, nuclear factor-κB (κB), retinoid receptor (RXR), and Sp1. The expression of MUC4 can be driven by an active proximal and a distal promoter region. The proximal promoter does not contain a TATA box, while it is present in the distal promoter region. B) Expression of MUC4 is transcriptionally regulated by a variety of growth factors, cytokines, and other components (IFNγ, RA, TGFβ, interleukins, and bile acids). IFNγ-induced expression of MUC4 is mediated by a novel mechanism that involves an up-regulation of STAT1. Retinoic acid-induced expression of MUC4 is mediated by TGFβ2. Induction of MUC4 expression by TGFβ occurs via both SMAD-dependent and -independent pathways. TGFβ-stimulation activates SMAD2/3, which in complex with SMAD4 gets translocated to the nucleus and facilitates the transcription of MUC4. In addition, TGFβ can drive MUC4 expression via MAPK, PI3K, and PKA pathways. Interleukins are known to regulate MUC4 expression via the STAT6 pathway in airway epithelial cells. Bile acids up-regulate MUC4 expression in esophageal cancer cells by involving the HNF1α transcription factor. RBP = retinoic acid binding protein; TCDC = taurochenodeoxycholate; TDC = taurodeoxycholate.
